Ligand: maxadilan
Type: peptide

Targets:
PAC1 receptor [ADCYAP1R1] (agonist, selective; pEC50 10.3; human; PMID 16930633)
PAC1 receptor [ADCYAP1R1] (agonist, selective; pEC50 6.2; human; PMID 16930633)
VPAC2 receptor [VIPR2] (agonist, full agonist; human)